Alpha-ribazole biosynthesis in Brucella melitensis biotype 1 (strain ATCC 23456 / CCUG 17765 / NCTC 10094 / 16M)

Class: Nucleoside biosynthesis

Sub-pathway: alpha-ribazole from 5,6-dimethylbenzimidazole
Step 1 of 2: Nicotinate-nucleotide--dimethylbenzimidazole phosphoribosyltransferase, gene cobT (BMEI1099), UniProt Q8YGQ9, EC 2.4.2.21
  5,6-dimethylbenzimidazole + nicotinate beta-D-ribonucleotide = alpha-ribazole 5'-phosphate + nicotinate + H(+) [RHEA:11196]
  Evidence for the pathway: by sequence model
